Streptothricin F (cpd21030) in ModelSEED biochemistry

formula C19H37N8O8, charge 3, mass 502.0; SMILES NC(=O)O[C@@H]1[C@@H](O)[C@@H](NC(=O)C[C@@H]([NH3+])CCC[NH3+])[C@H](NC2=[NH+][C@@H]3C(=O)NC[C@@H](O)[C@H]3N2)O[C@@H]1CO; InChIKey NRAUADCLPJTGSF-VLSXYIQESA-Q

Synonyms: (4S)-6-{[(2R,3R,4S,5R,6R)-5-(carbamoyloxy)-4-hydroxy-6-(hydroxymethyl)-2-{[(2E,3aS,7R,7aS)-7-hydroxy-4-oxooctahydro-2H-imidazo[4,5-c]pyridin-2-ylidene]ammonio}tetrahydro-2H-pyran-3-yl]amino}-6-oxohexane-1,4-diaminium; Racemomycin A; antibiotic S 15-1A tri-cation; antibiotic S 15-1A(3+); racemomycin A; racemomycin A tri-cation; racemomycin A(3+); streptothricin F tri-cation

KEGG C19785; MetaCyc CPD-9011; ChEBI 60822

Formed in:
- streptothricin F acid => H2O + Streptothricin F (rxn16500, EC 3.5.2.19)
- H2O [inside] + ATP [inside] + Streptothricin F [inside] => ADP [inside] + Phosphate [inside] + H+ [inside] + Streptothricin F [outside] (rxn18855, EC 3.6.3.44)
Consumed in:
- Acetyl-CoA + Streptothricin F <=> CoA + H+ + Nbeta-acetylstreptothricin F (rxn22105)
- Acetyl-CoA + Streptothricin F <=> CoA + H+ + N(beta)-acetylstreptothricin F (rxn54197)